MNXR168475: reaction in the MetaNetX namespace

Reaction: diphosphate (MNXM11) + 12-methyltridecanoyl-CoA (MNXM145721) + AMP (MNXM728294) = ATP (MNXM3) + 12-methyltridecanoate (MNXM58049) + CoA (MNXM727276)
Mass and charge balanced.

The same reaction in each source database:
- Rhea 44208: 12-methyltridecanoate + ATP + CoA = 12-methyltridecanoyl-CoA + AMP + diphosphate
